Pathway figure: Transcriptional Differences between Rhesus Embryonic Stem Cells Generated from In Vitro and In Vivo Derived Embryos
Paper: Transcriptional Differences between Rhesus Embryonic Stem Cells Generated from In Vitro and In Vivo Derived Embryos. Alexandra J. Harvey, et al. PLoS One. 2012;7(9):e43239. PMC3445581, F2
Possible Homo sapiens genes, matched automatically to the figure's text: VEGFA, SMAD3, MYC, FGF2, CITED2, STC1, SP1, MDM2, SMAD2, MEF2A, SMAD4, STAT3, EDN1, CXCL12
Possible Mus musculus genes, matched automatically to the figure's text: Vegfa, Smad3, tp, Myc, Fgf2, Cited2, Stc1, Sp1, Mdm2, Smad2, Mef2a, Smad4, Stat3, Edn1, Cxcl12

Caption: sentences with expert curated information. Each rectangle depicts a single gene. Red indicates the gene is unregulated, blue downregulated. Arrows between two genes shows regulatory mechanisms: green indicates a transcription factor binding site match in the target promoter; open arrowhead indicates regulation; filled arrowhead indicates activation; blocked arrowhead indicates inhibition; blue dot on the edge indicates that the connection has been annotated by experts; A: Associations present between HIF1A and other genes at the expert level; B: Associations present between SMAD2 and other genes at the expert level. IN: gene is an input gene; TF: gene's product is a transcription factor; ST: gene product is part of signal transduction pathway.
